A model of how CWIN-mediated sugar signalling may regulate fruit set
Transcriptomic and metabolomics responses to elevated cell wall invertase activity during tomato fruit set. Lei Ru, et al. J Exp Bot. 2017 Jul 10;68(15):4263-4279. PMC5853505, F6

A model of how CWIN-mediated sugar signalling may regulate fruit set. See Discussion for more details. Arrows indicate genes involved in the specified process that were up-regulated (red) or down-regulated (green) by elevated CWIN activity. Solid line indicates known pathway; dashed line indicates predicted pathways.
